NKAP mutation
KEGG variant 79576v1, Homo sapiens
Type: Loss of function
Gene: NKAP  NFKB activating protein

Variations
* mutations; OmimVar: 300766

Networks
* Spliceosome (nt06547)

Diseases
* X-linked syndromic intellectual developmental disorder (H00658)

References
* Fiordaliso SK et al. Missense Mutations in NKAP Cause a Disorder of Transcriptional Regulation Characterized by Marfanoid Habitus and Cognitive Impairment. Am J Hum Genet 105:987-995 (2019) doi:10.1016/j.ajhg.2019.09.009
